FUCA2: pathway-derived functional interactions
Reactome functional interaction network. Organism: Homo sapiens.

FUCA2 acts on and is acted on by [activation, catalysis, same complex, shared input] FAM20C.
FUCA2 is acted on by [activation] FAM20A.